SBML model, repository hamzaco/GRNsPRL: Apoptosis Network (part 2 of 2)

Publication: PMID 19422837

To understand the design principles of the molecular interaction network associated with the irreversibility of cell apoptosis and the stability of cell surviving, we constructed a Boolean network integrating both the intrinsic and extrinsic pro-apoptotic pathways with pro-survival signal transduction pathways. We performed statistical analyses of the dependences of cell fate on initial states and on input signals. The analyses reproduced the well-known pro- and anti-apoptotic effects of key external signals and network components. We found that the external GF signal by itself did not change the apoptotic ratio from randomly chosen initial states when there is no external TNF signal, but can significantly offset apoptosis induced by the TNF signal. While a complete model produces the expected irreversibility of the apoptosis process, alternative models missing one or more of four selected inter-component connections indicate that the feedback loops directly involving the caspase 3 are essential for maintaining irreversibility of apoptosis. The feedback loops involving P53 showed compensating effects when those involving caspase 3 have been removed. The GF signal significantly increases the stability of the surviving states of the network. The apoptosis network seems to use different modules by design to control the irreversibility of the apoptosis process and the stability of the surviving states. Such a design may accommodate the needed plasticity for the network to adapt to different cellular environments: depending on the strength of external pro-surviving signals, apoptosis can be induced either easily or difficultly by pro-apoptotic signal of varying strengths, but proceed with invariable irreversibility.

- Mito [cytosol]: symbol S_31; initial 0; levels 0-1. Represents the release of apoptotic signals from the mitochondria [1].
- RIP [cytosol]: symbol S_32; initial 0; levels 0-1. Receptor (TNFRSF)-interacting serine-threonine kinase 1 [Homo sapiens(human)]
- BID [cytosol]: symbol S_33; initial 0; levels 0-1. BH3 interacting domain death agonist [Homo sapiens (human)] UniProt Accession ID: P55957
- p53 [cytosol]: symbol S_34; initial 0; levels 0-1. Tumor protein p53[Homo sapiens(human)]
- BclX [cytosol]: symbol S_35; initial 0; levels 0-1. BCL2-like 1 [Homo sapiens (human)]
- Cas8 [cytosol]: symbol S_36; initial 0; levels 0-1. Caspase 8, apoptosis-related cysteine peptidase [Homo sapiens(human)]
- Cas3 [cytosol]: symbol S_37; initial 0; levels 0-1. Caspase 3, apoptosis-related cysteine peptidase [Homo sapiens
- NIK [cytosol]: symbol S_38; initial 0; levels 0-1. Mitogen-activated protein kinase kinase kinase 14 [Homo sapiens(human)] UniProt ID: Q99558
- TRAF [cytosol]: symbol S_39; initial 0; levels 0-1. TNF receptor-associated factor 1 [Homo sapiens(human)]
- FADD [cytosol]: symbol S_40; initial 0; levels 0-1. Fas (TNFRSF6)-associated via death domain [Homo sapiens(human)] Uniprot ID: Q13158
- APC [cytosol]: symbol S_41; initial 0; levels 0-1. This node represents the apoptosome complex [1]. Information about the apoptosome at (http://www.ncbi.nlm.nih.gov/mesh/?term=apoptosome).

Logical rules
- TRAF2 [cytosol]: level 1 if S_32 = 1 or S_3 = 1; otherwise 0
   inputs: RIP [cytosol] (activates), TNFR2 [cytosol] (activates)
   TNFR2 activates TRAF2 [1].  RIP activates TRAF2.
- Cas6 [cytosol]: level 1 if S_37 = 1 and not (S_30 = 1); otherwise 0
   inputs: Cas3 [cytosol] (activates), IAP [cytosol] (inhibits)
   Cas3 is positive regulator of Cas6 and IAP is a negative regulator of Cas6 and is dominant over Cas3 [1].
- TNFR2 [cytosol]: level 1 if S_26 = 1; otherwise 0
   inputs: TNF [extracellular] (activates)
   TNF activates TNFR2 [1].
- PI3K [cytosol]: level 1 if S_12 = 1; otherwise 0
   inputs: GFR [cytosol] (activates)
   GFR activates PI3K [1].
- DNADamageEvent [cytosol]: level 1 if S_37 = 1; otherwise 0
   inputs: Cas3 [cytosol] (activates)
   Cas3 activates DNADamage [1].
- A20 [cytosol]: level 1 if S_21 = 1; otherwise 0
   inputs: NFkB [cytosol] (activates)
   NFkB inhibits A20 [1].
- Cas7 [cytosol]: level 1 if S_36 = 1 and not (S_30 = 1) or S_41 = 1 and not (S_30 = 1); otherwise 0
   inputs: APC [cytosol] (activates), IAP [cytosol] (inhibits), Cas8 [cytosol] (activates)
   Caspase 7 is activated by APC or caspase 8. IAP is a negative regulator of caspase 7 and is dominant over both activators [1].
- TRADD [cytosol]: level 1 if S_29 = 1; otherwise 0
   inputs: TNFR1 [cytosol] (activates)
   TNFR1 activates TRADD [1].
- Cas12 [cytosol]: level 1 if S_7 = 1; otherwise 0
   inputs: Cas7 [cytosol] (activates)
   Cas7 activates Cas12 [1].
- AKT [cytosol]: level 1 if S_24 = 1; otherwise 0
   inputs: PIP3 [cytosol] (activates)
   PIP3 activates Akt [1, 2].
- GFR [cytosol]: level 1 if S_10 = 1; otherwise 0
   inputs: GF [extracellular] (activates)
   GF activates GFR [1].
- Apoptosis [cytosol]: level 1 if S_5 = 1; otherwise 0
   inputs: DNADamageEvent [cytosol] (activates)
   DNADamageEvent activates Apoptosis.
- PTEN [cytosol]: level 1 if S_34 = 1; otherwise 0
   inputs: p53 [cytosol] (activates)
   p53 activates PTEN [1].
- MEKK1 [cytosol]: level 1 if S_32 = 1; otherwise 0
   inputs: RIP [cytosol] (activates)
   RIP activates Mekk1 [1].
- Apaf1 [cytosol]: level 1 if S_34 = 1; otherwise 0
   inputs: p53 [cytosol] (activates)
   p53 activates Apaf1 [1].
- Cas9 [cytosol]: level 1 if S_9 = 1 and not (S_30 = 1 or S_11 = 1) or S_37 = 1 and not (S_30 = 1 or S_11 = 1); otherwise 0
   inputs: Cas3 [cytosol] (activates), Cas12 [cytosol] (activates), AKT [cytosol] (inhibits), IAP [cytosol] (inhibits)
- IkB [cytosol]: level 1 if S_21 = 1 and not (S_27 = 1); otherwise 0
   inputs: IKK [cytosol] (inhibits), NFkB [cytosol] (activates)
   NFkB activates ikb and IKK deactivates ikb and is dominant over the effect of NFkB [1].
- PIP2 [cytosol]: level 1 if S_12 = 1; otherwise 0
   inputs: GFR [cytosol] (activates)
   GFR activates PIP2 [1].
- cFLIP [cytosol]: level 1 if S_39 = 1; otherwise 0
   inputs: TRAF [cytosol] (activates)
   TRAF activates cFLIP [1].
- NFkB [cytosol]: level 1 if not (S_18 = 1); otherwise 0
   inputs: IkB [cytosol] (inhibits)
   IkB inactivates NFkB [1].
- Mdm2 [cytosol]: level 1 if S_34 = 1 or S_11 = 1; otherwise 0
   inputs: AKT [cytosol] (activates), p53 [cytosol] (activates)
   AKt and p53 each activate Mdm2 [1].
- BAD [cytosol]: level 1 if S_34 = 1 and not (S_11 = 1); otherwise 0
   inputs: AKT [cytosol] (inhibits), p53 [cytosol] (activates)
   BAD is activated by p53 and inactivated by AKT [1].
- PIP3 [cytosol]: level 1 if S_4 = 1 and S_19 = 1 and not (S_14 = 1); otherwise 0
   inputs: PI3K [cytosol] (activates), PTEN [cytosol] (inhibits), PIP2 [cytosol] (activates)
   PI3K and pip2 are both required to activate pip3. PTEN inhibits pip3 and is dominant over all activators [1].
- JNK [cytosol]: level 1 if S_28 = 1; otherwise 0
   inputs: JNKK [cytosol] (activates)
   JNKK activates JNK [1].
- IKK [cytosol]: level 1 if S_11 = 1 and not (S_6 = 1) or S_38 = 1 and not (S_6 = 1); otherwise 0
   inputs: A20 [cytosol] (inhibits), AKT [cytosol] (activates), NIK [cytosol] (activates)
   AKT and NIK each activate IKK, while A20 inhibits IKK and is dominant over both activators [1].
- JNKK [cytosol]: level 1 if S_15 = 1 and not (S_11 = 1); otherwise 0
   inputs: AKT [cytosol] (inhibits), MEKK1 [cytosol] (activates)
   MEKK1 activates JNKK, while AKT inhibits JNKK and is dominant over MEKK1 [1].
- TNFR1 [cytosol]: level 1 if S_26 = 1; otherwise 0
   inputs: TNF [extracellular] (activates)
   TNFR1 is activated by TNF [1].
- IAP [cytosol]: level 1 if S_21 = 1 and not (S_37 = 1 and S_2 = 1 or S_31 = 1); otherwise 0
   inputs: Cas3 [cytosol] (inhibits), Mito [cytosol] (inhibits), Cas6 [cytosol] (activates), NFkB [cytosol] (activates)
   NFkB activates IAP. Mito can inhibit IAP and Cas3 and Cas6 jointly inhibit IAP. All inhibitors are dominant over activators[1].
- Mito [cytosol]: level 1 if S_33 = 1 and not (S_35 = 1); otherwise 0
   inputs: BID [cytosol] (activates), BclX [cytosol] (inhibits)
   BID activates Mito, while BclX deactivates Mito and is dominant over BID [1].
- RIP [cytosol]: level 1 if S_8 = 1; otherwise 0
   inputs: TRADD [cytosol] (activates)
   TRADD activates RIP [1].
- BID [cytosol]: level 1 if S_36 = 1 and S_34 = 1 and not (S_35 = 1) or S_25 = 1 and S_34 = 1 and not (S_35 = 1); otherwise 0
   inputs: JNK [cytosol] (activates), BclX [cytosol] (inhibits), p53 [cytosol] (activates), Cas8 [cytosol] (activates)
   Cas8 and JNK are activators of BID but both require the presence of p53 to activate BID. BclX is an inhibitor of BID and is dominant over all activators [1].
- p53 [cytosol]: level 1 if S_5 = 1 and not (S_22 = 1) or S_25 = 1 and not (S_22 = 1); otherwise 0
   inputs: DNADamageEvent [cytosol] (activates), Mdm2 [cytosol] (inhibits), JNK [cytosol] (activates)
   DNADamageEvent and JNK each activate p53. Mdm2 inhibits p53 and is dominant over both activators [1].
- BclX [cytosol]: level 1 if S_21 = 1 and not (S_34 = 1 or S_23 = 1); otherwise 0
   inputs: p53 [cytosol] (inhibits), NFkB [cytosol] (activates), BAD [cytosol] (inhibits)
   NFkB activates BclX, while both BAD and p53 are inhibitor s of BclX and are dominant over NfkB [1].
- Cas8 [cytosol]: level 1 if S_2 = 1 and not (S_20 = 1) or S_40 = 1 and not (S_20 = 1); otherwise 0
   inputs: Cas6 [cytosol] (activates), cFLIP [cytosol] (inhibits), FADD [cytosol] (activates)
   Cas6 and FADD can each independently activate cas8. cFlip is an inhibitor of cas8 and is dominant over both activators [1].
- Cas3 [cytosol]: level 1 if S_2 = 1 and not (S_30 = 1) or S_41 = 1 and not (S_30 = 1) or S_36 = 1 and not (S_30 = 1); otherwise 0
   inputs: APC [cytosol] (activates), Cas6 [cytosol] (activates), IAP [cytosol] (inhibits), Cas8 [cytosol] (activates)
   APC, Cas6, and Cas8 can each activate Cas3. IAP is a negative regulator of Cas3 and is dominant over all positive regulators [1].
- NIK [cytosol]: level 1 if S_1 = 1; otherwise 0
   inputs: TRAF2 [cytosol] (activates)
   TRAF2 activates NIK [1].
- TRAF [cytosol]: level 1 if S_8 = 1; otherwise 0
   inputs: TRADD [cytosol] (activates)
   TRADD activates TRAF [1].
- FADD [cytosol]: level 1 if S_8 = 1; otherwise 0
   inputs: TRADD [cytosol] (activates)
   TRADD activates FADD [1].
- APC [cytosol]: level 1 if S_17 = 1 and S_31 = 1 and S_16 = 1 and not (S_30 = 1); otherwise 0
   inputs: Mito [cytosol] (activates), Apaf1 [cytosol] (activates), Cas9 [cytosol] (activates), IAP [cytosol] (inhibits)
   Apaf1, Casp9 and Mito are all required to activate APC. IAP inhibits APC [1].